Organism: Homo sapiens
Source: CORUM
Cell line: HEK 293T cells
Purification: affinity chromatography technology
Reference: PMID 19376773

Subunits (2):
- RGS7 (regulator of G protein signaling 7): Regulator of G-protein signaling 7
- GNB5 (G protein subunit beta 5): Guanine nucleotide-binding protein subunit beta-5

Complex: GNB5-RGS7 complex
Functions: regulation of G protein-coupled receptor signaling pathway
